Naled
Rattus norvegicus, Comparative Toxicogenomics Database, MeSH D009267

Naled results in decreased activity of protein:
- Ache (PMID 21251949)
